Reaction: NADH (MNXM10) + XMP (MNXM1104385) + H(+) (MNXM1) = IMP (MNXM1101868) + NAD(+) (MNXM8) + H2O (WATER)
Mass and charge balanced.

The same reaction in each source database:
- BiGG: H+ + Nicotinamide adenine dinucleotide - reduced + Xanthosine 5'-phosphate = H2O H2O + IMP C10H11N4O8P + Nicotinamide adenine dinucleotide
- BiGG: H+ + Nicotinamide adenine dinucleotide - reduced + Xanthosine 5'-phosphate = H2O H2O + Nicotinamide adenine dinucleotide + IMP C10H11N4O8P
- KEGG: IMP + NAD+ + H2O <=> Xanthosine 5'-phosphate + NADH + H+
- MetaCyc: IMP + H2O + NAD+ <=> XMP + NADH + H+
- Rhea: IMP + NAD(+) + H2O = XMP + NADH + H(+)
- SABIO-RK: NAD+ + H2O + IMP = NADH + H+ + XMP
- ModelSEED: H2O + NAD + IMP = NADH + H+ + XMP
- VMH: Water + Nicotinamide adenine dinucleotide + IMP => h + Nicotinamide adenine dinucleotide - reduced + Xanthosine 5-phosphate

Names: IMP dehydrogenase; IMP dehydrogenase, glycosome; IMP dehydrogenase, mitochondria; IMP:NAD+ oxidoreductase; IMP oxidoreductase; IMPdehydrogenase; Inosinate dehydrogenase; Inosine monophosphate oxidoreductase; Inosine-5'-monophosphate dehydrogenase; Inosinic acid dehydrogenase; Putative inosine-5'-monophosphate dehydrogenase IMD1; R01130; inosinate dehydrogenase; inosine 5'-monophosphate dehydrogenase; inosine monophosphate dehydrogenase; inosine monophosphate oxidoreductase; inosine-5'-phosphate dehydrogenase; inosinic acid dehydrogenase; IMP-DEHYDROG-RXN.d; IMP-DEHYDROG-RXN.m
EC numbers: 1.1.1.205 (IMP dehydrogenase)
Source identifiers: BiGG IMPD, BiGG IMPDg, BiGG IMPDm, KEGG R01130, MetaCyc IMP-DEHYDROG-RXN, Rhea 11708, SABIO-RK 128, ModelSEED rxn00834, ModelSEED rxn19930, ModelSEED rxn27944, VMH IMPD
MetaNetX MNXR188253
